Pathway figure: Does Axl have potential as a therapeutic target in pancreatic cancer?
Paper: Does Axl have potential as a therapeutic target in pancreatic cancer?. Wenting Du, et al. Expert Opin Ther Targets. 2018 Nov;22(11):955-966. PMC6292430, F2
Possible Homo sapiens genes, matched automatically to the figure's text: AXL, GAS6, EGFR, STAT1

Caption: A) Axl expression can be elevated by TGFβ and epithelial-to-mesenchymal (EMT) transcription factors. Axl in turn regulates the expression of EMT markers through the PI3K/Akt pathway. Gas6-stimulated Axl activation can also induce EMT transcription factors. Axl-induced Elmo activation can increase the expression of Rac. Finally, Axl activation can enhance the expression of matrix metalloproteinases (MMPs). B) Axl can be upregulated in cancer cells after therapy and help cancer cells gain resistance through the regulation of homologous recombination (HR)-mediated DNA repair, cell plasticity, epidermal growth factor receptor (EGFR) nuclear translocation, and CDC2 dephosphorylation. C) Axl on tumor cells can regulate PD-L1 expression through the PI3K/Akt pathway and MHC1 expression through STAT1. Axl activation on tumor cells and immune cells, such as NK cells, also leads to an immunosuppressive cytokine and chemokines profile, which results in increased M2 macrophages, and decreased T cells and DCs in the tumor microenvironment.
